Pathway figure: Interconnections between the Cation/Alkaline pH-Responsive Slt and the Ambient pH Response of PacC/Pal Pathways in Aspergillus nidulans
Paper: Interconnections between the Cation/Alkaline pH-Responsive Slt and the Ambient pH Response of PacC/Pal Pathways in Aspergillus nidulans. Irene Picazo, et al. Cells. 2024 Apr;13(7):651. PMC11011638, F10
Automatic matches of the figure's words to Homo sapiens gene names (unchecked): APLF, PAM, LRIT1, SHCBP1, SERPINE1, SERPINB2

Caption: A model of the interconnection between Slt and Pal/PacC systems in the transcriptional response to ambient alkaline pH. The scheme integrates data from Bussink and collaborators [] and the results obtained in this study. SltA is proposed to positively act (green arrows), regulating pacC expression and the correct processing of the PacC protein via the activation of the Pal signalling pathway at alkaline pH. SltA is epistatic to PacC in regulating the tolerance to ambient alkaline pH (blue and orange lines). Green lines indicate positive actions by the regulators and in red the negative activity of PacX. The ? symbol indicates undefined regulatory activities by PacC proteolysed forms.
